Organism: Homo sapiens

Ligands in cell-cell communication lists:
1. ADCYAP1R1 (Pituitary adenylate cyclase-activating polypeptide type I receptor): listed by HPMR (via LIANA); most lists have ligand and receptor the other way round

Receptor: ADCYAP1
Protein name: Pituitary adenylate cyclase-activating polypeptide